Pathway: CTP biosynthesis via de novo pathway
Organism: Campylobacter jejuni subsp. jejuni serotype O:2 (strain ATCC 700819 / NCTC 11168)

Class: Pyrimidine metabolism

Sub-pathway: UDP from UMP (UMPK route)
Step 1 of 1: Uridylate kinase, gene pyrH (Cj1274c), UniProt Q9PN24, EC 2.7.4.22
  UMP + ATP = UDP + ADP [RHEA:24400]
  Regulation: Allosterically activated by GTP. Inhibited by UTP.
  Location: Cytoplasm
  Evidence for the pathway: by sequence model

Sub-pathway: CTP from UDP
Step 2 of 2: CTP synthase, gene pyrG (Cj0027), UniProt Q9PJ84, EC 6.3.4.2
  UTP + L-glutamine + ATP + H2O = CTP + L-glutamate + ADP + phosphate + 2 H(+) [RHEA:26426]
  L-glutamine + H2O = L-glutamate + NH4(+) [RHEA:15889]
  UTP + NH4(+) + ATP = CTP + ADP + phosphate + 2 H(+) [RHEA:16597]
  Regulation: Allosterically activated by GTP, when glutamine is the substrate; GTP has no effect on the reaction when ammonia is the substrate. The allosteric effector GTP functions by stabilizing the protein conformation that binds the tetrahedral intermediate(s) formed during glutamine hydrolysis. Inhibited by the product CTP, via allosteric rather than competitive inhibition.
  Evidence for the pathway: by sequence model
